Organism: Homo sapiens

Complexes listed under this subunit:
Prostatic acid phosphatase complex: [this subunit] x2 [ComplexPortal, PDB; PMID 38341922, 14755292, 24009853; PDB:1nd5, PDB:1cvi, PDB:8xj4, PDB:2hpa, PDB:1nd6]

Subunit: ACP3